NOG (Homo sapiens): relations recorded in Comparative Toxicogenomics Database (part 1 of 5)
Pathway Commons computed the links between genes from records about chemicals. Many just mean that two genes share a chemical or a treatment in the cited papers.

NOG catalyses a step that precedes the step catalysed by AGT [PMID 20639315, 28235592]; AKR1C2 [PMID 11158055, 20639315]; AKR1C3 [PMID 19010312, 20036328, 20639315, 25463305]; AKR1C4 [PMID 11158055, 20639315]; AKR1D1 [PMID 18624455, 20639315]; CGA [PMID 18401014, 19228890, 19603415, 20610540, 20639315, 25016925 and 3 more]; CXCL8 [PMID 15780010, 20639315]; FSHB [PMID 15967414, 16837613, 17954979, 19228890, 20639315, 20660033 and 2 more]; INHBA [PMID 20639315, 20660033]; LHB [PMID 15525572, 15967414, 16303614, 16522735, 17379658, 17760987 and 8 more]; SRD5A1 [PMID 20639315, 23183084, 25463305]; TGFB1 [PMID 18635743, 20639315].
NOG changes the state of ABCG5 [PMID 17055487, 20639315]; ABCG8 [PMID 17055487, 20639315]; AHR [PMID 10478797, 20639315]; AR [PMID 12676605, 17021048, 17804755, 20438827, 20639315]; BID [PMID 20639315, 22615136, 23482746]; CASP3 [PMID 20639315, 23482746]; CDK2 [PMID 18850315, 20639315]; CDKN1A [PMID 18850315, 20639315]; CDKN1B [PMID 18850315, 20639315]; CHRNA4 [PMID 11517245, 20639315]; CHRNB2 [PMID 11517245, 20639315]; CRH [PMID 20639315, 20702571]; CRHR1 [PMID 20639315, 20702571]; CYP17A1 [PMID 14522586, 20639315]; CYP2C9 [PMID 20639315, 21768169]; EDN1 [PMID 20639315, 21795739]; ESR2 [PMID 19913605, 20639315]; FOXO1 [PMID 20639315, 21768169]; G6PC1 [PMID 20639315, 21768169]; GH1 [PMID 15772906, 20639315]; GNRH1 [PMID 10566683, 20639315]; HNF4A [PMID 20639315, 21768169]; HSD17B10 [PMID 20639315, 25526675]; IGF1 [PMID 15809018, 20639315]; IGFBP1 [PMID 20085912, 20639315, 26604029].
NOG changes the state of IGFBP2 [PMID 15809018, 20639315]; IGFBP3 [PMID 15809018, 20639315]; IL11 [PMID 20074812, 20639315]; IL12A [PMID 20130130, 20639315]; IL12B [PMID 20130130, 20639315]; IL6 [PMID 16134523, 17000234, 20639315, 22546503]; INHBA [PMID 17636213, 20639315]; LEP [PMID 16048798, 20639315]; MMP3 [PMID 16009159, 20639315]; MMP7 [PMID 16009159, 20639315]; NCOA1 [PMID 20639315, 21768169]; NR1I2 [PMID 14613717, 16054614, 20639315, 21291553]; NR1I3 [PMID 20639315, 21768169]; NR3C1 [PMID 16507850, 17509631, 18060946, 20639315]; ORM1 [PMID 8946472, 16901474, 20639315]; ORM2 [PMID 8946472, 20639315]; PCK1 [PMID 20639315, 21768169]; PGR [PMID 1544902, 4375319, 7414049, 14579009, 14667981, 15189034 and 9 more]; PRL [PMID 20074812, 20639315, 26604029, 32004626]; PTK2 [PMID 20639315, 21933904, 23482746]; SHBG [PMID 20639315, 25349334]; TGFB1 [PMID 16403803, 20639315]; VEGFA [PMID 16888808, 20639315].
NOG controls expression of A1BG [PMID 27188386]; A2M [PMID 27188386]; A2M-AS1 [PMID 27188386]; AAGAB [PMID 27188386]; AAK1 [PMID 27188386]; AARS1 [PMID 27188386]; AASS [PMID 27188386]; ABAT [PMID 27188386]; ABCA1 [PMID 27188386]; ABCA13 [PMID 27188386]; ABCA5 [PMID 27188386]; ABCB4 [PMID 27188386]; ABCB6 [PMID 27188386]; ABCC4 [PMID 27188386]; ABCC6P1 [PMID 27188386]; ABCD3 [PMID 27188386]; ABCG2 [PMID 27188386]; ABHD11 [PMID 27188386]; ABHD12 [PMID 27188386]; ABHD13 [PMID 27188386]; ABHD14A [PMID 27188386]; ABHD17B [PMID 27188386]; ABHD3 [PMID 27188386]; ABHD5 [PMID 27188386]; ABHD6 [PMID 27188386].
NOG controls expression of ABI2 [PMID 27188386]; ABL2 [PMID 27188386]; ABLIM3 [PMID 27188386]; ABRAXAS1 [PMID 27188386]; ABTB2 [PMID 27188386]; ABTB3 [PMID 27188386]; ACAA1 [PMID 27188386]; ACACA [PMID 27188386]; ACACB [PMID 27188386]; ACADL [PMID 27188386]; ACADSB [PMID 27188386]; ACAP1 [PMID 27188386]; ACE2 [PMID 27188386]; ACKR1 [PMID 27188386]; ACKR3 [PMID 27188386]; ACOX1 [PMID 27188386]; ACOXL [PMID 27188386]; ACP3 [PMID 27188386]; ACP5 [PMID 27188386]; ACRBP [PMID 27188386]; ACSF2 [PMID 27188386]; ACSL1 [PMID 27188386]; ACSL4 [PMID 27188386]; ACSM3 [PMID 27188386]; ACSS1 [PMID 27188386].
NOG controls expression of ACTA1 [PMID 27188386]; ACTA2 [PMID 27188386]; ACTC1 [PMID 27188386]; ACTG2 [PMID 27188386]; ACTL6B [PMID 27188386]; ACTMAP [PMID 27188386]; ACTN1 [PMID 27188386]; ACTN3 [PMID 27188386]; ACTR3 [PMID 27188386]; ACVR2B [PMID 27188386]; ADA [PMID 27188386]; ADA2 [PMID 27188386]; ADAM12 [PMID 27188386]; ADAM22 [PMID 27188386]; ADAM28 [PMID 27188386]; ADAM9 [PMID 27188386]; ADAMTS1 [PMID 27188386]; ADAMTS12 [PMID 27188386]; ADAMTS15 [PMID 27188386]; ADAMTS16 [PMID 27188386]; ADAMTS17 [PMID 27188386]; ADAMTS18 [PMID 27188386]; ADAMTS19 [PMID 27188386]; ADAMTS2 [PMID 27188386]; ADAMTS20 [PMID 27188386].
NOG controls expression of ADAMTS3 [PMID 27188386]; ADAMTS5 [PMID 27188386]; ADAMTS6 [PMID 27188386]; ADAMTS9 [PMID 27188386]; ADAT2 [PMID 27188386]; ADCK2 [PMID 27188386]; ADCY1 [PMID 27188386]; ADCY10P1 [PMID 27188386]; ADCY2 [PMID 27188386]; ADCY7 [PMID 27188386]; ADCY9 [PMID 27188386]; ADCYAP1 [PMID 27188386]; ADCYAP1R1 [PMID 27188386]; ADD2 [PMID 27188386]; ADGRA2 [PMID 27188386]; ADGRB3 [PMID 27188386]; ADGRE2 [PMID 27188386]; ADGRG1 [PMID 27188386]; ADGRG2 [PMID 27188386]; ADGRG6 [PMID 27188386]; ADGRL1 [PMID 27188386]; ADGRL2 [PMID 27188386]; ADGRL3 [PMID 27188386]; ADGRL4 [PMID 27188386]; ADGRV1 [PMID 27188386].
NOG controls expression of ADI1 [PMID 27188386]; ADK [PMID 27188386]; ADM [PMID 27188386]; ADNP [PMID 27188386]; ADNP2 [PMID 27188386]; ADORA1 [PMID 27188386]; ADORA2B [PMID 27188386]; ADRA2A [PMID 27188386]; ADRB1 [PMID 27188386]; ADRB2 [PMID 27188386]; ADSS1 [PMID 27188386]; ADSS2 [PMID 27188386]; AEBP2 [PMID 27188386]; AFAP1 [PMID 27188386]; AFAP1L1 [PMID 27188386]; AFAP1L2 [PMID 27188386]; AFDN [PMID 27188386]; AFDN-DT [PMID 27188386]; AFF2 [PMID 27188386]; AFF3 [PMID 27188386]; AFF4 [PMID 27188386]; AFP [PMID 27188386]; AGAP1 [PMID 27188386]; AGBL1 [PMID 27188386]; AGBL2 [PMID 27188386].
NOG controls expression of AGBL3 [PMID 27188386]; AGBL5 [PMID 27188386]; AGO2 [PMID 27188386]; AGO4 [PMID 27188386]; AGPAT2 [PMID 27188386]; AGPAT3 [PMID 27188386]; AHI1 [PMID 27188386]; AHNAK [PMID 27188386]; AHNAK2 [PMID 27188386]; AHR [PMID 27188386]; AHSA2P [PMID 27188386]; AIF1L [PMID 27188386]; AIFM2 [PMID 27188386]; AIFM3 [PMID 27188386]; AIG1 [PMID 27188386]; AIMP1 [PMID 27188386]; AJAP1 [PMID 27188386]; AJUBA [PMID 27188386]; AK2 [PMID 27188386]; AK3 [PMID 27188386]; AK4 [PMID 27188386]; AK5 [PMID 27188386]; AK7 [PMID 27188386]; AK9 [PMID 27188386]; AKAP1 [PMID 27188386].
NOG controls expression of AKAP10 [PMID 27188386]; AKAP12 [PMID 27188386]; AKAP8L [PMID 27188386]; AKAP9 [PMID 27188386]; AKR1B1 [PMID 27188386]; AKR1B10 [PMID 27188386]; AKR1C1 [PMID 27188386]; AKR1C2 [PMID 27188386]; AKR1C3 [PMID 27188386]; AKR1E2 [PMID 27188386]; AKT2 [PMID 27188386]; AKT3 [PMID 27188386]; ALAD [PMID 27188386]; ALCAM [PMID 27188386]; ALDH1A2 [PMID 27188386]; ALDH1A3 [PMID 27188386]; ALDH1B1 [PMID 27188386]; ALDH1L2 [PMID 27188386]; ALDH2 [PMID 27188386]; ALDH3A2 [PMID 27188386]; ALDH3B2 [PMID 27188386]; ALDH5A1 [PMID 27188386]; ALDH8A1 [PMID 27188386]; ALDOC [PMID 27188386]; ALG10B [PMID 27188386].
NOG controls expression of ALG13 [PMID 27188386]; ALKAL2 [PMID 27188386]; ALKBH8 [PMID 27188386]; ALMS1-IT1 [PMID 27188386]; ALOX5 [PMID 27188386]; ALPK2 [PMID 27188386]; ALPK3 [PMID 27188386]; ALS2 [PMID 27188386]; ALX1 [PMID 27188386]; AMACR [PMID 27188386]; AMBP [PMID 27188386]; AMDHD1 [PMID 27188386]; AMER2 [PMID 27188386]; AMIGO1 [PMID 27188386]; AMIGO2 [PMID 27188386]; AMOT [PMID 27188386]; AMOTL1 [PMID 27188386]; AMOTL2 [PMID 27188386]; AMPH [PMID 27188386]; ANAPC1 [PMID 27188386]; ANAPC16 [PMID 27188386]; ANG [PMID 27188386]; ANGPT1 [PMID 27188386]; ANGPT2 [PMID 27188386]; ANK1 [PMID 27188386].
NOG controls expression of ANK2 [PMID 27188386]; ANK3 [PMID 27188386]; ANKDD1A [PMID 27188386]; ANKEF1 [PMID 27188386]; ANKH [PMID 27188386]; ANKHD1 [PMID 27188386]; ANKLE1 [PMID 27188386]; ANKMY2 [PMID 27188386]; ANKRA2 [PMID 27188386]; ANKRD1 [PMID 27188386]; ANKRD11 [PMID 27188386]; ANKRD12 [PMID 27188386]; ANKRD18A [PMID 27188386]; ANKRD22 [PMID 27188386]; ANKRD26 [PMID 27188386]; ANKRD28 [PMID 27188386]; ANKRD33B [PMID 27188386]; ANKRD35 [PMID 27188386]; ANKRD36B [PMID 27188386]; ANKRD37 [PMID 27188386]; ANKRD44 [PMID 27188386]; ANKRD50 [PMID 27188386]; ANKRD6 [PMID 27188386]; ANKRD9 [PMID 27188386]; ANKS1B [PMID 27188386].
NOG controls expression of ANO3 [PMID 27188386]; ANO4 [PMID 27188386]; ANO5 [PMID 27188386]; ANO6 [PMID 27188386]; ANOS1 [PMID 27188386]; ANP32E [PMID 27188386]; ANTXR1 [PMID 27188386]; ANTXR2 [PMID 27188386]; ANXA1 [PMID 27188386]; ANXA11 [PMID 27188386]; ANXA2 [PMID 27188386]; ANXA2P1 [PMID 27188386]; ANXA2P2 [PMID 27188386]; ANXA2P3 [PMID 27188386]; ANXA3 [PMID 27188386]; ANXA4 [PMID 27188386]; ANXA5 [PMID 27188386]; ANXA6 [PMID 27188386]; ANXA9 [PMID 27188386]; AOAH [PMID 27188386]; AOPEP [PMID 27188386]; AOX1 [PMID 27188386]; AP1M2 [PMID 27188386]; AP1S1 [PMID 27188386]; AP1S2 [PMID 27188386].
NOG controls expression of AP1S3 [PMID 27188386]; AP2B1 [PMID 27188386]; AP3D1 [PMID 27188386]; AP3M1 [PMID 27188386]; AP3M2 [PMID 27188386]; AP3S2 [PMID 27188386]; AP4S1 [PMID 27188386]; AP5M1 [PMID 27188386]; APBA2 [PMID 27188386]; APBB1IP [PMID 27188386]; APBB2 [PMID 27188386]; APC [PMID 27188386]; APCDD1 [PMID 27188386]; APH1B [PMID 27188386]; API5 [PMID 27188386]; APLP2 [PMID 27188386]; APOA1 [PMID 27188386]; APOA2 [PMID 27188386]; APOB [PMID 27188386]; APOBEC3B [PMID 27188386]; APOE [PMID 27188386]; APOH [PMID 27188386]; APOLD1 [PMID 27188386]; APOM [PMID 27188386]; APPBP2 [PMID 27188386].
NOG controls expression of APPL2 [PMID 27188386]; AQP4-AS1 [PMID 27188386]; AR [PMID 27188386]; ARAP2 [PMID 27188386]; ARAP3 [PMID 27188386]; ARB2A [PMID 27188386]; AREG [PMID 27188386]; ARF1 [PMID 27188386]; ARFGAP3 [PMID 27188386]; ARFGEF3 [PMID 27188386]; ARFIP1 [PMID 27188386]; ARG2 [PMID 27188386]; ARGLU1 [PMID 27188386]; ARHGAP15 [PMID 27188386]; ARHGAP18 [PMID 27188386]; ARHGAP19 [PMID 27188386]; ARHGAP22 [PMID 27188386]; ARHGAP23 [PMID 27188386]; ARHGAP24 [PMID 27188386]; ARHGAP28 [PMID 27188386]; ARHGAP29 [PMID 27188386]; ARHGAP42 [PMID 27188386]; ARHGAP45 [PMID 27188386]; ARHGAP5 [PMID 27188386]; ARHGAP5-AS1 [PMID 27188386].
NOG controls expression of ARHGAP6 [PMID 27188386]; ARHGAP9 [PMID 27188386]; ARHGDIB [PMID 27188386]; ARHGEF2 [PMID 27188386]; ARHGEF25 [PMID 27188386]; ARHGEF26 [PMID 27188386]; ARHGEF28 [PMID 27188386]; ARHGEF3 [PMID 27188386]; ARHGEF37 [PMID 27188386]; ARHGEF4 [PMID 27188386]; ARHGEF40 [PMID 27188386]; ARHGEF9 [PMID 27188386]; ARID1A [PMID 27188386]; ARID2 [PMID 27188386]; ARID3A [PMID 27188386]; ARID5B [PMID 27188386]; ARK2C [PMID 27188386]; ARK2N [PMID 27188386]; ARL10 [PMID 27188386]; ARL2 [PMID 27188386]; ARL3 [PMID 27188386]; ARL4C [PMID 27188386]; ARL5A [PMID 27188386]; ARL5B [PMID 27188386]; ARL6IP6 [PMID 27188386].
NOG controls expression of ARL8B [PMID 27188386]; ARL9 [PMID 27188386]; ARMC8 [PMID 27188386]; ARMCX1 [PMID 27188386]; ARMCX3 [PMID 27188386]; ARMCX4 [PMID 27188386]; ARMH1 [PMID 27188386]; ARMH4 [PMID 27188386]; ARNT [PMID 27188386]; ARNT2 [PMID 27188386]; ARPC1B [PMID 27188386]; ARRB1 [PMID 27188386]; ARRDC2 [PMID 27188386]; ARRDC4 [PMID 27188386]; ARSD [PMID 27188386]; ARSG [PMID 27188386]; ART5 [PMID 27188386]; ARX [PMID 27188386]; AS3MT [PMID 27188386]; ASAH1 [PMID 27188386]; ASAH2B [PMID 27188386]; ASAP1 [PMID 27188386]; ASAP1-IT1 [PMID 27188386]; ASAP1-IT2 [PMID 27188386]; ASAP3 [PMID 27188386].
NOG controls expression of ASB1 [PMID 27188386]; ASB8 [PMID 27188386]; ASB9 [PMID 27188386]; ASCC3 [PMID 27188386]; ASCL1 [PMID 27188386]; ASF1A [PMID 27188386]; ASH1L [PMID 27188386]; ASH1L-AS1 [PMID 27188386]; ASIC1 [PMID 27188386]; ASIC2 [PMID 27188386]; ASL [PMID 27188386]; ASMTL [PMID 27188386]; ASNS [PMID 27188386]; ASPH [PMID 27188386]; ASPHD1 [PMID 27188386]; ASPHD2 [PMID 27188386]; ASPM [PMID 27188386]; ASS1 [PMID 27188386]; ASTN1 [PMID 27188386]; ASTN2 [PMID 27188386]; ASXL1 [PMID 27188386]; ASXL2 [PMID 27188386]; ASXL3 [PMID 27188386]; ATAD2 [PMID 27188386]; ATAD5 [PMID 27188386].
NOG controls expression of ATAT1 [PMID 27188386]; ATCAY [PMID 27188386]; ATF1 [PMID 27188386]; ATF2 [PMID 27188386]; ATF3 [PMID 27188386]; ATF5 [PMID 27188386]; ATF7IP [PMID 27188386]; ATG10 [PMID 27188386]; ATG3 [PMID 27188386]; ATG4A [PMID 27188386]; ATL1 [PMID 27188386]; ATL3 [PMID 27188386]; ATOH7 [PMID 27188386]; ATOSB [PMID 27188386]; ATP10B [PMID 27188386]; ATP10D [PMID 27188386]; ATP11B [PMID 27188386]; ATP13A4 [PMID 27188386]; ATP1A1 [PMID 27188386]; ATP1A2 [PMID 27188386]; ATP1B1 [PMID 27188386]; ATP1B2 [PMID 27188386]; ATP1B3 [PMID 27188386]; ATP23 [PMID 27188386]; ATP2A3 [PMID 27188386].
NOG controls expression of ATP2B1-AS1 [PMID 27188386]; ATP2B4 [PMID 27188386]; ATP2C2 [PMID 27188386]; ATP5IF1 [PMID 27188386]; ATP5MC1 [PMID 27188386]; ATP5MC3 [PMID 27188386]; ATP6AP1L [PMID 27188386]; ATP6V0A2 [PMID 27188386]; ATP6V0A4 [PMID 27188386]; ATP6V0D1 [PMID 27188386]; ATP6V0D2 [PMID 27188386]; ATP6V0E2 [PMID 27188386]; ATP6V1C1 [PMID 27188386]; ATP6V1C2 [PMID 27188386]; ATP7A [PMID 27188386]; ATP7B [PMID 27188386]; ATP8A1 [PMID 27188386]; ATP8B1 [PMID 27188386]; ATP8B3 [PMID 27188386]; ATP8B4 [PMID 27188386]; ATP9A [PMID 27188386]; ATRNL1 [PMID 27188386]; ATRX [PMID 27188386]; ATXN1 [PMID 27188386]; ATXN2L [PMID 27188386].
NOG controls expression of ATXN3 [PMID 27188386]; ATXN7 [PMID 27188386]; ATXN7L1 [PMID 27188386]; AURKA [PMID 27188386]; AURKC [PMID 27188386]; AUTS2 [PMID 27188386]; AXIN2 [PMID 27188386]; AXL [PMID 27188386]; B2M [PMID 27188386]; B3GALNT1 [PMID 27188386]; B3GALT5-AS1 [PMID 27188386]; B3GAT1 [PMID 27188386]; B3GAT2 [PMID 27188386]; B3GLCT [PMID 27188386]; B3GNT2 [PMID 27188386]; B3GNT5 [PMID 27188386]; B3GNT7 [PMID 27188386]; B3GNT8 [PMID 27188386]; B4GALT1 [PMID 27188386]; B4GALT4 [PMID 27188386]; B9D1 [PMID 27188386]; BAALC [PMID 27188386]; BACE1 [PMID 27188386]; BACE2 [PMID 27188386]; BACH2 [PMID 27188386].
NOG controls expression of BAG2 [PMID 27188386]; BAG3 [PMID 27188386]; BAG5 [PMID 27188386]; BAIAP2-DT [PMID 27188386]; BAIAP2L1 [PMID 27188386]; BAMBI [PMID 27188386]; BANK1 [PMID 27188386]; BARHL1 [PMID 27188386]; BASP1 [PMID 27188386]; BATF3 [PMID 27188386]; BAX [PMID 27188386]; BAZ1A [PMID 27188386]; BAZ2B [PMID 27188386]; BBIP1 [PMID 27188386]; BBS10 [PMID 27188386]; BBS9 [PMID 27188386]; BBX [PMID 27188386]; BCAN [PMID 27188386]; BCAP29 [PMID 27188386]; BCAR3 [PMID 27188386]; BCHE [PMID 27188386]; BCL11A [PMID 27188386]; BCL11B [PMID 27188386]; BCL2 [PMID 27188386]; BCL2L1 [PMID 27188386].
NOG controls expression of BCL2L11 [PMID 27188386]; BCL6 [PMID 27188386]; BCL6B [PMID 27188386]; BCL7A [PMID 27188386]; BCLAF1 [PMID 27188386]; BCO1 [PMID 27188386]; BCOR [PMID 27188386]; BDH1 [PMID 27188386]; BDKRB2 [PMID 27188386]; BDNF [PMID 27188386]; BDP1 [PMID 27188386]; BEAN1 [PMID 27188386]; BEGAIN [PMID 27188386]; BEND3 [PMID 27188386]; BEND4 [PMID 27188386]; BEND5 [PMID 27188386]; BEND6 [PMID 27188386]; BEND7 [PMID 27188386]; BEST2 [PMID 27188386]; BEST4 [PMID 27188386]; BEX1 [PMID 27188386]; BEX2 [PMID 27188386]; BEX5 [PMID 27188386]; BGLAP [PMID 27188386]; BGN [PMID 27188386].
NOG controls expression of BHLHE40 [PMID 27188386]; BHLHE41 [PMID 27188386]; BHMT [PMID 27188386]; BICC1 [PMID 27188386]; BICD1 [PMID 27188386]; BICDL1 [PMID 27188386]; BICDL2 [PMID 27188386]; BICRAL [PMID 27188386]; BID [PMID 27188386]; BIK [PMID 27188386]; BIRC3 [PMID 27188386]; BIRC5 [PMID 27188386]; BIVM [PMID 27188386]; BLCAP [PMID 27188386]; BLOC1S5 [PMID 27188386]; BLVRA [PMID 27188386]; BLVRB [PMID 27188386]; BMAL1 [PMID 27188386]; BMERB1 [PMID 27188386]; BMP2 [PMID 27188386]; BMP4 [PMID 27188386]; BMP5 [PMID 27188386]; BMP6 [PMID 27188386]; BMP7 [PMID 27188386]; BMPER [PMID 27188386].
NOG controls expression of BMPR1B [PMID 27188386]; BMPR2 [PMID 27188386]; BMT2 [PMID 27188386]; BNC1 [PMID 27188386]; BNC2 [PMID 27188386]; BNIP3 [PMID 27188386]; BNIPL [PMID 27188386]; BOC [PMID 27188386]; BOK [PMID 27188386]; BORCS8 [PMID 27188386]; BPNT2 [PMID 27188386]; BPTF [PMID 27188386]; BRD1 [PMID 27188386]; BRD3 [PMID 27188386]; BRD3OS [PMID 27188386]; BRD4 [PMID 27188386]; BRI3BP [PMID 27188386]; BRINP1 [PMID 27188386]; BRIP1 [PMID 27188386]; BRPF3 [PMID 27188386]; BRWD1 [PMID 27188386]; BSPRY [PMID 27188386]; BST2 [PMID 27188386]; BTBD17 [PMID 27188386]; BTBD8 [PMID 27188386].
NOG controls expression of BTG1 [PMID 27188386]; BTG2 [PMID 27188386]; BTG3 [PMID 27188386]; BTN3A1 [PMID 27188386]; BUB3 [PMID 27188386]; C1GALT1 [PMID 27188386]; C1GALT1C1 [PMID 27188386]; C1QTNF12 [PMID 27188386]; C1QTNF2 [PMID 27188386]; C1QTNF4 [PMID 27188386]; C1S [PMID 27188386]; C2CD2 [PMID 27188386]; C2CD4C [PMID 27188386]; C3 [PMID 27188386]; C5 [PMID 27188386]; CA10 [PMID 27188386]; CA11 [PMID 27188386]; CA12 [PMID 27188386]; CA13 [PMID 27188386]; CA14 [PMID 27188386]; CA3 [PMID 27188386]; CA4 [PMID 27188386]; CA8 [PMID 27188386]; CAB39L [PMID 27188386]; CABS1 [PMID 27188386].
NOG controls expression of CABYR [PMID 27188386]; CACHD1 [PMID 27188386]; CACNA1A [PMID 27188386]; CACNA1B [PMID 27188386]; CACNA1G [PMID 27188386]; CACNA2D1 [PMID 27188386]; CACNA2D2 [PMID 27188386]; CACNA2D3 [PMID 27188386]; CACNA2D4 [PMID 27188386]; CACNB2 [PMID 27188386]; CADM2 [PMID 27188386]; CADM4 [PMID 27188386]; CADPS [PMID 27188386]; CADPS2 [PMID 27188386]; CALB1 [PMID 27188386]; CALB2 [PMID 27188386]; CALCA [PMID 27188386]; CALCB [PMID 27188386]; CALCRL [PMID 27188386]; CALD1 [PMID 27188386]; CALHM5 [PMID 27188386]; CALHM6 [PMID 27188386]; CALM1 [PMID 27188386]; CALML4 [PMID 27188386]; CALN1 [PMID 27188386].
NOG controls expression of CAMK1D [PMID 27188386]; CAMK2D [PMID 27188386]; CAMK2G [PMID 27188386]; CAMK2N1 [PMID 27188386]; CAMK2N2 [PMID 27188386]; CAMK4 [PMID 27188386]; CAMKMT [PMID 27188386]; CAMKV [PMID 27188386]; CAMSAP1 [PMID 27188386]; CAND2 [PMID 27188386]; CAP2 [PMID 27188386]; CAPN2 [PMID 27188386]; CAPN3 [PMID 27188386]; CAPN5 [PMID 27188386]; CAPN6 [PMID 27188386]; CAPRIN1 [PMID 27188386]; CAPS2 [PMID 27188386]; CARD19 [PMID 27188386]; CARD6 [PMID 27188386]; CARD8 [PMID 27188386]; CARF [PMID 27188386]; CARHSP1 [PMID 27188386]; CARM1 [PMID 27188386]; CARS1 [PMID 27188386]; CASD1 [PMID 27188386].
NOG controls expression of CASKIN1 [PMID 27188386]; CASP10 [PMID 27188386]; CASP8 [PMID 27188386]; CASQ2 [PMID 27188386]; CAST [PMID 27188386]; CASTOR3P [PMID 27188386]; CASZ1 [PMID 27188386]; CATSPERG [PMID 27188386]; CAV1 [PMID 27188386]; CAV2 [PMID 27188386]; CAVIN1 [PMID 27188386]; CAVIN2 [PMID 27188386]; CAVIN3 [PMID 27188386]; CBFB [PMID 27188386]; CBL [PMID 27188386]; CBLB [PMID 27188386]; CBLC [PMID 27188386]; CBLN1 [PMID 27188386]; CBR1 [PMID 27188386]; CBR3 [PMID 27188386]; CBS [PMID 27188386]; CBX1 [PMID 27188386]; CBX2 [PMID 27188386]; CBX5 [PMID 27188386]; CBX7 [PMID 27188386].
NOG controls expression of CC2D1B [PMID 27188386]; CCAR1 [PMID 27188386]; CCBE1 [PMID 27188386]; CCDC102A [PMID 27188386]; CCDC102B [PMID 27188386]; CCDC121 [PMID 27188386]; CCDC126 [PMID 27188386]; CCDC13 [PMID 27188386]; CCDC136 [PMID 27188386]; CCDC140 [PMID 27188386]; CCDC144NL-AS1 [PMID 27188386]; CCDC146 [PMID 27188386]; CCDC152 [PMID 27188386]; CCDC158 [PMID 27188386]; CCDC169 [PMID 27188386]; CCDC171 [PMID 27188386]; CCDC177 [PMID 27188386]; CCDC18 [PMID 27188386]; CCDC18-AS1 [PMID 27188386]; CCDC181 [PMID 27188386]; CCDC183 [PMID 27188386]; CCDC184 [PMID 27188386]; CCDC25 [PMID 27188386]; CCDC3 [PMID 27188386]; CCDC50 [PMID 27188386].
NOG controls expression of CCDC68 [PMID 27188386]; CCDC69 [PMID 27188386]; CCDC77 [PMID 27188386]; CCDC80 [PMID 27188386]; CCDC85A [PMID 27188386]; CCDC88A [PMID 27188386]; CCDC88C [PMID 27188386]; CCDC91 [PMID 27188386]; CCDC92 [PMID 27188386]; CCHCR1 [PMID 27188386]; CCK [PMID 27188386]; CCKBR [PMID 27188386]; CCL2 [PMID 27188386]; CCL20 [PMID 27188386]; CCL26 [PMID 27188386]; CCM2L [PMID 27188386]; CCN1 [PMID 27188386]; CCN2 [PMID 27188386]; CCN3 [PMID 27188386]; CCNB2 [PMID 27188386]; CCND1 [PMID 27188386]; CCND2 [PMID 27188386]; CCND3 [PMID 27188386]; CCNE1 [PMID 27188386]; CCNE2 [PMID 27188386].
NOG controls expression of CCNF [PMID 27188386]; CCNG2 [PMID 27188386]; CCNI [PMID 27188386]; CCNT2 [PMID 27188386]; CCNY [PMID 27188386]; CCNYL1 [PMID 27188386]; CCR1 [PMID 27188386]; CCSER1 [PMID 27188386]; CCZ1B [PMID 27188386]; CD109 [PMID 27188386]; CD164 [PMID 27188386]; CD19 [PMID 27188386]; CD200 [PMID 27188386]; CD24 [PMID 27188386]; CD274 [PMID 27188386]; CD302 [PMID 27188386]; CD3D [PMID 27188386]; CD40 [PMID 27188386]; CD44 [PMID 27188386]; CD46 [PMID 27188386]; CD47 [PMID 27188386]; CD52 [PMID 27188386]; CD55 [PMID 27188386]; CD58 [PMID 27188386]; CD59 [PMID 27188386].
NOG controls expression of CD63 [PMID 27188386]; CD74 [PMID 27188386]; CD82 [PMID 27188386]; CD9 [PMID 27188386]; CD93 [PMID 27188386]; CD99 [PMID 27188386]; CD99L2 [PMID 27188386]; CDA [PMID 27188386]; CDADC1 [PMID 27188386]; CDC14A [PMID 27188386]; CDC14B [PMID 27188386]; CDC25C [PMID 27188386]; CDC27 [PMID 27188386]; CDC40 [PMID 27188386]; CDC42BPA [PMID 27188386]; CDC42EP2 [PMID 27188386]; CDC42EP3 [PMID 27188386]; CDC42EP5 [PMID 27188386]; CDC5L [PMID 27188386]; CDC7 [PMID 27188386]; CDCA2 [PMID 27188386]; CDCA7 [PMID 27188386]; CDCA7L [PMID 27188386]; CDCP1 [PMID 27188386]; CDH1 [PMID 27188386].
NOG controls expression of CDH10 [PMID 27188386]; CDH11 [PMID 27188386]; CDH13 [PMID 27188386]; CDH18 [PMID 27188386]; CDH2 [PMID 27188386]; CDH23 [PMID 27188386]; CDH3 [PMID 27188386]; CDH5 [PMID 27188386]; CDH6 [PMID 27188386]; CDH7 [PMID 27188386]; CDH8 [PMID 27188386]; CDH9 [PMID 27188386]; CDHR1 [PMID 27188386]; CDK12 [PMID 27188386]; CDK16 [PMID 27188386]; CDK19 [PMID 27188386]; CDK3 [PMID 27188386]; CDK5R1 [PMID 27188386]; CDK6 [PMID 27188386]; CDK8 [PMID 27188386]; CDKL1 [PMID 27188386]; CDKL3 [PMID 27188386]; CDKN1A [PMID 27188386]; CDKN1C [PMID 27188386]; CDKN2A [PMID 27188386].
NOG controls expression of CDKN2AIPNL [PMID 27188386]; CDKN2B [PMID 27188386]; CDKN2C [PMID 27188386]; CDKN2D [PMID 27188386]; CDON [PMID 27188386]; CDS1 [PMID 27188386]; CDT1 [PMID 27188386]; CDV3 [PMID 27188386]; CDYL [PMID 27188386]; CEBPB [PMID 27188386]; CEBPD [PMID 27188386]; CEBPZ [PMID 27188386]; CECR2 [PMID 27188386]; CEL [PMID 27188386]; CELF2 [PMID 27188386]; CELF2-AS1 [PMID 27188386]; CELF4 [PMID 27188386]; CELF5 [PMID 27188386]; CELSR2 [PMID 27188386]; CELSR3 [PMID 27188386]; CEMIP2 [PMID 27188386]; CENATAC [PMID 27188386]; CENPA [PMID 27188386]; CENPF [PMID 27188386]; CENPH [PMID 27188386].
NOG controls expression of CENPJ [PMID 27188386]; CENPQ [PMID 27188386]; CENPU [PMID 27188386]; CENPV [PMID 27188386]; CENPW [PMID 27188386]; CEP112 [PMID 27188386]; CEP120 [PMID 27188386]; CEP126 [PMID 27188386]; CEP128 [PMID 27188386]; CEP15 [PMID 27188386]; CEP19 [PMID 27188386]; CEP350 [PMID 27188386]; CEP44 [PMID 27188386]; CEP57 [PMID 27188386]; CEP57L1 [PMID 27188386]; CEP68 [PMID 27188386]; CEP70 [PMID 27188386]; CEP83 [PMID 27188386]; CEP85L [PMID 27188386]; CEP89 [PMID 27188386]; CERK [PMID 27188386]; CERS3 [PMID 27188386]; CFAP20DC [PMID 27188386]; CFAP210 [PMID 27188386]; CFAP263 [PMID 27188386].
NOG controls expression of CFAP300 [PMID 27188386]; CFAP44 [PMID 27188386]; CFAP46 [PMID 27188386]; CFAP69 [PMID 27188386]; CFAP73 [PMID 27188386]; CFAP91 [PMID 27188386]; CFAP92 [PMID 27188386]; CFAP95 [PMID 27188386]; CFAP96 [PMID 27188386]; CFAP97 [PMID 27188386]; CFD [PMID 27188386]; CFDP1 [PMID 27188386]; CFL2 [PMID 27188386]; CFLAR [PMID 27188386]; CFTR [PMID 27188386]; CGA [PMID 27188386]; CGAS [PMID 27188386]; CGN [PMID 27188386]; CGNL1 [PMID 27188386]; CGRRF1 [PMID 27188386]; CHAC1 [PMID 27188386]; CHAC2 [PMID 27188386]; CHAF1A [PMID 27188386]; CHCHD10 [PMID 27188386]; CHCHD4 [PMID 27188386].
NOG controls expression of CHCHD7 [PMID 27188386]; CHD2 [PMID 27188386]; CHD3 [PMID 27188386]; CHD4 [PMID 27188386]; CHD9 [PMID 27188386]; CHDH [PMID 27188386]; CHGA [PMID 27188386]; CHGB [PMID 27188386]; CHI3L1 [PMID 27188386]; CHIT1 [PMID 27188386]; CHKA [PMID 27188386]; CHL1 [PMID 27188386]; CHL1-AS2 [PMID 27188386]; CHM [PMID 27188386]; CHMP1B [PMID 27188386]; CHMP3 [PMID 27188386]; CHMP4C [PMID 27188386]; CHN1 [PMID 27188386]; CHN2 [PMID 27188386]; CHODL [PMID 27188386]; CHORDC1 [PMID 27188386]; CHP2 [PMID 27188386]; CHPT1 [PMID 27188386]; CHRDL1 [PMID 27188386]; CHRM3 [PMID 27188386].
NOG controls expression of CHRNA3 [PMID 27188386]; CHRNA5 [PMID 27188386]; CHRNB4 [PMID 27188386]; CHST15 [PMID 27188386]; CHST2 [PMID 27188386]; CHST4 [PMID 27188386]; CHST6 [PMID 27188386]; CHST9 [PMID 27188386]; CHSY1 [PMID 27188386]; CHSY3 [PMID 27188386]; CIART [PMID 27188386]; CIB1 [PMID 27188386]; CILP2 [PMID 27188386]; CIMAP1B [PMID 27188386]; CIMAP3 [PMID 27188386]; CIMIP2B [PMID 27188386]; CIRBP [PMID 27188386]; CISD1 [PMID 27188386]; CIT [PMID 27188386]; CITED2 [PMID 27188386]; CKAP2 [PMID 27188386]; CKB [PMID 27188386]; CKMT2-AS1 [PMID 27188386]; CLASP2 [PMID 27188386]; CLCN3 [PMID 27188386].
NOG controls expression of CLCN5 [PMID 27188386]; CLDN1 [PMID 27188386]; CLDN10 [PMID 27188386]; CLDN11 [PMID 27188386]; CLDN18 [PMID 27188386]; CLDN23 [PMID 27188386]; CLDN4 [PMID 27188386]; CLDN6 [PMID 27188386]; CLDN7 [PMID 27188386]; CLEC11A [PMID 27188386]; CLEC18A [PMID 27188386]; CLGN [PMID 27188386]; CLIC4 [PMID 27188386]; CLIC5 [PMID 27188386]; CLIC6 [PMID 27188386]; CLIP1 [PMID 27188386]; CLIP3 [PMID 27188386]; CLIP4 [PMID 27188386]; CLMN [PMID 27188386]; CLN3 [PMID 27188386]; CLN5 [PMID 27188386]; CLN8 [PMID 27188386]; CLP1 [PMID 27188386]; CLSTN2 [PMID 27188386]; CLTB [PMID 27188386].
NOG controls expression of CLTRN [PMID 27188386]; CLU [PMID 27188386]; CLUAP1 [PMID 27188386]; CLVS1 [PMID 27188386]; CLXN [PMID 27188386]; CLYBL [PMID 27188386]; CMTM1 [PMID 27188386]; CMTM5 [PMID 27188386]; CMTM7 [PMID 27188386]; CNBD2 [PMID 27188386]; CNFN [PMID 27188386]; CNKSR2 [PMID 27188386]; CNKSR3 [PMID 27188386]; CNMD [PMID 27188386]; CNNM2 [PMID 27188386]; CNOT3 [PMID 27188386]; CNOT4 [PMID 27188386]; CNOT6L [PMID 27188386]; CNPY2 [PMID 27188386]; CNPY3 [PMID 27188386]; CNR1 [PMID 27188386]; CNRIP1 [PMID 27188386]; CNST [PMID 27188386]; CNTFR-AS1 [PMID 27188386]; CNTLN [PMID 27188386].
NOG controls expression of CNTN1 [PMID 27188386]; CNTN2 [PMID 27188386]; CNTN3 [PMID 27188386]; CNTN4 [PMID 27188386]; CNTN6 [PMID 27188386]; CNTNAP2 [PMID 27188386]; CNTNAP3 [PMID 27188386]; CNTNAP3B [PMID 27188386]; CNTNAP3P2 [PMID 27188386]; CNTRL [PMID 27188386]; COA1 [PMID 27188386]; COBL [PMID 27188386]; COBLL1 [PMID 27188386]; COCH [PMID 27188386]; COL11A1 [PMID 27188386]; COL11A2 [PMID 27188386]; COL12A1 [PMID 27188386]; COL13A1 [PMID 27188386]; COL14A1 [PMID 27188386]; COL18A1 [PMID 27188386]; COL1A1 [PMID 27188386]; COL1A2 [PMID 27188386]; COL21A1 [PMID 27188386]; COL23A1 [PMID 27188386]; COL27A1 [PMID 27188386].
NOG controls expression of COL2A1 [PMID 27188386]; COL3A1 [PMID 27188386]; COL4A1 [PMID 27188386]; COL4A3 [PMID 27188386]; COL4A4 [PMID 27188386]; COL4A6 [PMID 27188386]; COL5A1 [PMID 27188386]; COL5A2 [PMID 27188386]; COL5A3 [PMID 27188386]; COL6A1 [PMID 27188386]; COL6A2 [PMID 27188386]; COL6A3 [PMID 27188386]; COL6A6 [PMID 27188386]; COL7A1 [PMID 27188386]; COL8A1 [PMID 27188386]; COL8A2 [PMID 27188386]; COL9A1 [PMID 27188386]; COL9A2 [PMID 27188386]; COL9A3 [PMID 27188386]; COLEC12 [PMID 27188386]; COLGALT2 [PMID 27188386]; COMMD1 [PMID 27188386]; COMMD9 [PMID 27188386]; COMTD1 [PMID 27188386]; COPG2IT1 [PMID 27188386].
NOG controls expression of COPS8 [PMID 27188386]; COQ2 [PMID 27188386]; CORO1A [PMID 27188386]; CORO1C [PMID 27188386]; CORO2A [PMID 27188386]; CORO7 [PMID 27188386]; COTL1 [PMID 27188386]; COX11 [PMID 27188386]; COX19 [PMID 27188386]; COX7B [PMID 27188386]; CPAMD8 [PMID 27188386]; CPD [PMID 27188386]; CPE [PMID 27188386]; CPEB1 [PMID 27188386]; CPEB2 [PMID 27188386]; CPEB4 [PMID 27188386]; CPED1 [PMID 27188386]; CPM [PMID 27188386]; CPNE2 [PMID 27188386]; CPNE3 [PMID 27188386]; CPNE4 [PMID 27188386]; CPNE8 [PMID 27188386]; CPOX [PMID 27188386]; CPQ [PMID 27188386]; CPSF2 [PMID 27188386].
NOG controls expression of CPSF6 [PMID 27188386]; CPT1A [PMID 27188386]; CPT1C [PMID 27188386]; CPVL [PMID 27188386]; CPXM2 [PMID 27188386]; CR1L [PMID 27188386]; CR2 [PMID 27188386]; CRABP1 [PMID 27188386]; CRABP2 [PMID 27188386]; CRB1 [PMID 27188386]; CRB2 [PMID 27188386]; CREB3L2 [PMID 27188386]; CREB3L4 [PMID 27188386]; CREB5 [PMID 27188386]; CREBBP [PMID 27188386]; CREBRF [PMID 27188386]; CREBZF [PMID 27188386]; CREG1 [PMID 27188386]; CRELD2 [PMID 27188386]; CREM [PMID 27188386]; CRH [PMID 27188386]; CRIM1 [PMID 27188386]; CRIP1 [PMID 27188386]; CRIP3 [PMID 27188386]; CRISPLD1 [PMID 27188386].
NOG controls expression of CRISPLD2 [PMID 27188386]; CRLF1 [PMID 27188386]; CRNDE [PMID 27188386]; CROT [PMID 27188386]; CRTAP [PMID 27188386]; CRYAB [PMID 27188386]; CRYBA1 [PMID 27188386]; CRYBA4 [PMID 27188386]; CRYBG1 [PMID 27188386]; CRYBG2 [PMID 27188386]; CRYM [PMID 27188386]; CSF1 [PMID 27188386]; CSF2RA [PMID 27188386]; CSGALNACT1 [PMID 27188386]; CSH2 [PMID 27188386]; CSNK1A1 [PMID 27188386]; CSNK1D [PMID 27188386]; CSNK1E [PMID 27188386]; CSNK1G2 [PMID 27188386]; CSNK2A1 [PMID 27188386]; CSNK2A2 [PMID 27188386]; CSPG5 [PMID 27188386]; CSPP1 [PMID 27188386]; CSRNP1 [PMID 27188386]; CSRNP3 [PMID 27188386].
NOG controls expression of CSRP1 [PMID 27188386]; CSRP2 [PMID 27188386]; CST1 [PMID 27188386]; CST3 [PMID 27188386]; CST4 [PMID 27188386]; CST6 [PMID 27188386]; CSTA [PMID 27188386]; CSTF2T [PMID 27188386]; CTBP2 [PMID 27188386]; CTBS [PMID 27188386]; CTC1 [PMID 27188386]; CTCFL [PMID 27188386]; CTDSP1 [PMID 27188386]; CTDSP2 [PMID 27188386]; CTDSPL [PMID 27188386]; CTDSPL2 [PMID 27188386]; CTH [PMID 27188386]; CTHRC1 [PMID 27188386]; CTNNA2 [PMID 27188386]; CTNNB1 [PMID 27188386]; CTNNBIP1 [PMID 27188386]; CTNND2 [PMID 27188386]; CTPS2 [PMID 27188386]; CTSB [PMID 27188386]; CTSC [PMID 27188386].
NOG controls expression of CTSD [PMID 27188386]; CTSH [PMID 27188386]; CTSL [PMID 27188386]; CTSLP8 [PMID 27188386]; CTSO [PMID 27188386]; CTSV [PMID 27188386]; CTSZ [PMID 27188386]; CTTN [PMID 27188386]; CTTNBP2NL [PMID 27188386]; CUL3 [PMID 27188386]; CUL4B [PMID 27188386]; CUL5 [PMID 27188386]; CUTALP [PMID 27188386]; CUX1 [PMID 27188386]; CUX2 [PMID 27188386]; CUZD1 [PMID 27188386]; CWC22 [PMID 27188386]; CX3CL1 [PMID 27188386]; CXADR [PMID 27188386]; CXCL12 [PMID 27188386]; CXCL14 [PMID 27188386]; CXCL5 [PMID 27188386]; CXCL6 [PMID 27188386]; CXCR2 [PMID 27188386]; CXCR4 [PMID 27188386].